KRE9 (SGD:S000003710)
GO-CAM causal activity model. Organism: Saccharomyces cerevisiae S288C.

Annotated activities:
- KRE9 acts in (1->6)-beta-D-glucan metabolic process [PMID 8413233]
- KRE9 has no recorded molecular function [GO_REF:0000015]
- KRE9 acts in fungal-type cell wall organization [PMID 8413233]
Other statements:
- KRE9 (located in extracellular region) [PMID 8413233]
- KRE9 (located in fungal-type vacuole) [PMID 26928762]